Control of 5′ UTR transcript translation depends on mTOR signaling
Rapamycin Selectively Reduces the Association of Transcripts Containing Complex 5′ UTRs With Ribosomes in C4-2B Prostate Cancer Cells. Lynn M. Opdenaker, et al. J Cell Biochem. ;107(3):473-481. PMC2913290, F7

Control of 5′ UTR transcript translation depends on mTOR signaling. In prostate cancer cells, PD98059 seems to have little effect on translation and most likely is not acting through the phosphorylation of MNK1/2 via ERK1/2 otherwise an effect on translation of transcripts with complex 5′ UTRs would be observed. On the other hand, treatment with LY294002 blocks far upstream and causes the largest decrease on translation because all different arms of the pathway are inhibited. However, rapamycin targets further downstream at mTOR and while it decreases the phosphorylation of S6 and 4E-BP1, it has only an effect on the translation of transcripts with complex 5′ UTRs, indicating that it acts primarily through 4E-BP1 in our cell system.
